Reaction: H2O + DNA <-> Uracil + Apyrimidinic site in DNA (SABIO-RK)

Bacillus subtilis: uracil-DNA glycosylase (EC 3.2.2.27), ung (P39615). Source: A mollicute (mycoplasma) DNA repair enzyme: purification and characterization of uracil-DNA glycosylase (PMID 2345131).
  - H2O + DNA => Apyrimidinic site in DNA + Uracil; inhibited by Uracil-DNA glycosylase inhibitor
  - DNA + H2O => Apyrimidinic site in DNA + Uracil; inhibited by Uracil-DNA glycosylase inhibitor
Escherichia coli: uracil-DNA glycosylase (EC 3.2.2.27), ung (P12295). Source: Overproduction and characterization of the uracil-DNA glycosylase inhibitor of bacteriophage PBS2 (PMID 1902430).
  - H2O + DNA => Uracil + Apyrimidinic site in DNA; pH 8, 37 °C; Km(DNA) 1.7e-06 M, concentration(unknown compound) 1.667e-05 katal l^-1, concentration(DNA) 0 to 1e-06 M
Escherichia coli: uracil-DNA glycosylase (EC 3.2.2.27), ung (P12295). Source: A mollicute (mycoplasma) DNA repair enzyme: purification and characterization of uracil-DNA glycosylase (PMID 2345131).
  - H2O + DNA => Apyrimidinic site in DNA + Uracil; inhibited by Uracil-DNA glycosylase inhibitor; concentration(DNA) 0.02 mg/ml, IC50(Uracil-DNA glycosylase inhibitor) 0.00325 mg/ml, concentration(Uracil) 0.25 to 17.5 mg/ml, concentration(Enzyme) 1.667e-07 to 2.5e-07 katal l^-1
  - DNA + H2O => Apyrimidinic site in DNA + Uracil; inhibited by Uracil-DNA glycosylase inhibitor; concentration(Uracil) 0.25 to 17.5 mg/ml, concentration(DNA) 0.02 mg/ml, IC50(Uracil-DNA glycosylase inhibitor) 0.00275 mg/ml, concentration(Enzyme) 1.667e-07 to 2.5e-07 katal l^-1
Escherichia coli: uracil-DNA glycosylase (EC 3.2.2.27), ung (P12295), UGI (P14739). Source: Overproduction and characterization of the uracil-DNA glycosylase inhibitor of bacteriophage PBS2 (PMID 1902430).
  - DNA + H2O => Uracil + Apyrimidinic site in DNA; inhibited by Uracil-DNA glycosylase inhibitor; rate law Noncompetitive inhibition; pH 8, 37 °C; Ki(Uracil-DNA glycosylase inhibitor) 1.4e-07 M, concentration(unknown compound) 1.667e-05 katal l^-1, Km(DNA) 1.7e-06 M, concentration(DNA) 0 to 1e-06 M, concentration(Uracil-DNA glycosylase inhibitor) 3.333e-06 to 5e-06 katal l^-1
Homo sapiens: uracil-DNA glycosylase (EC 3.2.2.27), UNG (P13051). Source: A comparative study of uracil-DNA glycosylases from human and herpes simplex virus type 1 (PMID 16306042).
  - H2O + DNA => Uracil + Apyrimidinic site in DNA; rate law Michaelis-Menten; recombinant; pH 7.6, 25 °C; concentration(unknown compound) 5e-10 to 2e-09 M, kcat 13.9 ± 0.7 s^-1, Km(DNA) 2.2e-07 ± 4e-08 M, concentration(DNA) 0 to 2e-06 M, kcat/Km(DNA) 6.3e-05 ± 1.5e-05 M s^-1
  - DNA + H2O => Uracil + Apyrimidinic site in DNA; rate law Michaelis-Menten; recombinant; pH 7.6, 25 °C; kcat/Km(DNA) 7.4e-05 ± 1.9e-05 M s^-1, kcat 8 ± 0.3 s^-1, Km(DNA) 1e-07 ± 2e-08 M, concentration(unknown compound) 5e-10 to 2e-09 M, concentration(DNA) 0 to 2e-06 M
  - DNA + H2O => Uracil + Apyrimidinic site in DNA; rate law Michaelis-Menten; recombinant; pH 7.6, 25 °C; Km(DNA) 1.2e-07 ± 2e-08 M, concentration(unknown compound) 5e-10 to 2e-09 M, concentration(DNA) 0 to 2e-06 M, kcat 7.4 ± 0.4 s^-1, kcat/Km(DNA) 6.7e-05 ± 1.4e-05 M s^-1
  - DNA + H2O => Uracil + Apyrimidinic site in DNA
  - H2O + DNA => Uracil + Apyrimidinic site in DNA
Human herpesvirus 1: uracil-DNA glycosylase (EC 3.2.2.27), UL2 (P10186). Source: A comparative study of uracil-DNA glycosylases from human and herpes simplex virus type 1 (PMID 16306042).
  - H2O + DNA => Apyrimidinic site in DNA + Uracil
  - H2O + DNA => Uracil + Apyrimidinic site in DNA
Mesoplasma lactucae: uracil-DNA glycosylase (EC 3.2.2.27), A0A291IS31. Source: A mollicute (mycoplasma) DNA repair enzyme: purification and characterization of uracil-DNA glycosylase (PMID 2345131).
  - DNA + H2O => Uracil + Apyrimidinic site in DNA; rate law Michaelis-Menten; pH 7.5, 37 °C; concentration(DNA) 2.4e-07 to 1.75e-06 M, concentration(unknown compound) 1.667e-07 katal l^-1, Km(DNA) 1.05e-06 ± 1.2e-07 M
  - DNA + H2O => Uracil + Apyrimidinic site in DNA; rate law Noncompetitive product inhibition; pH 7.5, 37 °C; concentration(unknown compound) 1.667e-07 katal l^-1, Ki(Uracil) 0.0052 M, concentration(DNA) 2.4e-07 to 9.7e-07 M, concentration(Uracil) 0.0001 to 0.0076 M
  - H2O + DNA => Apyrimidinic site in DNA + Uracil; inhibited by Uracil-DNA glycosylase inhibitor
  - DNA + H2O => Uracil + Apyrimidinic site in DNA; inhibited by Uracil-DNA glycosylase inhibitor
Thermus thermophilus: uracil-DNA glycosylase (EC 3.2.2.27), udg (Q5SKC5). Source: Correlated Mutation in the Evolution of Catalysis in Uracil DNA Glycosylase Superfamily (PMID 28397787).
  - H2O + DNA => Apyrimidinic site in DNA + Uracil; recombinant; 60 °C; Km(DNA) 9.7e-07 ± 2.4e-07 M, concentration(DNA) 2e-08 M, concentration(unknown compound) 1e-07 to 3.2e-06 M, kcat/Km(DNA) 2.4e+05 M^-1 s^-1, kcat 0.23 ± 0.01 s^-1
  - DNA + H2O => Uracil + Apyrimidinic site in DNA
  - H2O + DNA => Apyrimidinic site in DNA + Uracil
  - H2O + DNA => Uracil + Apyrimidinic site in DNA
  - DNA + H2O => Apyrimidinic site in DNA + Uracil